zileuton
Sus scrofa, Comparative Toxicogenomics Database, MeSH C063449

Zileuton results in decreased activity of protein:
- ALOX5 (PMID 11509739)
